Reaction catalysed:
- 4-(6-hydroxypyridin-3-yl)-4-oxobutanoate + 2 NADH + O2 + 2 H(+) = 2,5-dihydroxypyridine + succinate semialdehyde + 2 NAD(+) + H2O
Rhea reactions: 4-(6-hydroxypyridin-3-yl)-4-oxobutanoate + 2 NADH + O2 + 2 H(+) = 2,5-dihydroxypyridine + succinate semialdehyde + 2 NAD(+) + H2O (RHEA:33927)
Cofactors recorded on its proteins: FAD (1)
Pathways recorded on its proteins:
- Alkaloid degradation; nicotine degradation (2)

Swiss-Prot proteins (2 in 1 organisms):
- Pseudomonas putida (strain DSM 28022 / S16): hspA (B1N1A2), hspB (F8G0M4)

This is EC 1.14.13.163, 6-hydroxy-3-succinoylpyridine 3-monooxygenase.
Other names: 6-hydroxy-3-succinoylpyridine hydroxylase
Class: Oxidoreductases (EC 1.-.-.-) > Acting on paired donors, with incorporation or reduction of molecular oxygen. The oxygen incorporated need not be derived from O2 (EC 1.14.-.-) > With NADH or NADPH as one donor, and incorporation of one atom of oxygen (EC 1.14.13.-)
Comments:
- The enzyme catalyzes a reaction in the nicotine degradation pathway of Pseudomonas species.
